MNXR206569: reaction in the MetaNetX namespace

Reaction: monodehydro-L-ascorbate radical (MNXM1106976) + 14-hydroperoxy-H4-neuroprostane (MNXM1560448) = 10-peroxy-docosahexaenoate (MNXM1560443) + L-ascorbate (MNXM727871) + O2 (MNXM735438)
Not balanced or not checked.

The same reaction in each source database:
- VMH RE2860C: O2 + L-ascorbate + 10-peroxy-docosahexaenoate => monodehydroascorbate(1-) + 14-hydroperoxy-H4-neuroprostane
